Regulon: ArgR regulon
Species: Corynebacterium glutamicum ATCC 13032
Database: RegPrecise 3
Biological process: Arginine biosynthesis
Effector: Arginine
Regulator family: ArgR
Regulator locus tag: cg1585
Regulog: ArgR - Corynebacteriaceae
Regulator type: Transcription factor
Regulation mode: repressor
Size: 11 genes in 2 operons
Method: comparative genomics reconstruction; positions are relative to the first gene's start codon

Regulated operons:
Operon carA-carB-pyrF
  Sites: TGCATAGTATGCA at -121 (score 4.8); TGCATATAATGCA at -98 (score 4.9); TGAATAAACTACA at -79 (score 4.7)
  carA (cg1814): Carbamoyl-phosphate synthase small chain (EC 6.3.5.5)
  carB (cg1813): Carbamoyl-phosphate synthase large chain (EC 6.3.5.5)
  pyrF (cg1812): Orotidine 5'-phosphate decarboxylase (EC 4.1.1.23)
Operon argC-argJ-argB-argD-argF-argR-argG-argH
  Sites: TGAATAATTTGCA at -12 (score 5.4); TGCATAACGTGTA at 7 (score 3.5)
  argC (cg1580): N-acetyl-gamma-glutamyl-phosphate reductase (EC 1.2.1.38)
  argJ (cg1581): Glutamate N-acetyltransferase (EC 2.3.1.35) / N-acetylglutamate synthase (EC 2.3.1.1)
  argB (cg1582): Acetylglutamate kinase (EC 2.7.2.8)
  argD (cg1583): Acetylornithine aminotransferase (EC 2.6.1.11)
  argF (cg1584): Ornithine carbamoyltransferase (EC 2.1.3.3)
  argR (cg1585): Arginine pathway regulatory protein ArgR, repressor of arg regulon
  argG (cg1586): Argininosuccinate synthase (EC 6.3.4.5)
  argH (cg1588): Argininosuccinate lyase (EC 4.3.2.1)
